Pyruvate metabolism and Valine, leucine and isoleucine biosynthesis in Kluyveromyces lactis NRRL Y-1140
Subsystem of OptFlux repository model iOD907, a genome-scale metabolic model of Kluyveromyces lactis NRRL Y-1140. It holds 2 reactions and 2 genes.

1. R01213 C3 (Acetyl-CoA+3-Methyl-2-oxobutanoicacid+H2O=>alpha-Isopropylmalate+CoA) (00311), EC 2.3.3.13
   C00001 H2O + C00141_3-Methyl-2-oxobutanoic acid_C5H8O3 + C00024 Acetyl-CoA -> C02504 alpha-Isopropylmalate + C00010 CoA  (cytoplasmic)
   Genes: LEU4A_KLULA_KLLA0F23529g or LEU4B_KLULA_KLLA0D14201g

2. R01213 C4 (Acetyl-CoA+3-Methyl-2-oxobutanoicacid+H2O=>alpha-Isopropylmalate+CoA) (00312), EC 2.3.3.13
   C00001 H2O + C00141_3-Methyl-2-oxobutanoic acid_C5H8O3 + C00024 Acetyl-CoA -> C02504 alpha-Isopropylmalate + C00010 CoA  (mitochondrial)
   Genes: LEU4A_KLULA_KLLA0F23529g or LEU4B_KLULA_KLLA0D14201g

Genes: LEU4A_KLULA_KLLA0F23529g, LEU4B_KLULA_KLLA0D14201g